Organism: Arabidopsis thaliana
Source: AraCyc PMN 17

Steps:
1. H+ + 2 pyruvate => (S)-2-acetolactate + CO2 (EC 2.2.1.6)
   enzyme: acetolactate synthase, encoded by AT3G48560; inhibited by L-isoleucine, L-leucine, L-valine; evidence: PMID 7767237, 16594052. Note: Acetolactate synthase is the first common enzyme in the biosynthetic pathways of branched-chain amino acids leucine, isoleucine and valine. It is feedback inhibited by the end products leucine, isoleucine and valine. The enzyme is also the target of three classes of herbicides. Point mutations of the enzyme have been isolated and the plants were shown to be herbicide resistant. The sequence of the enzyme is highly conserved in bacteria, yeast and higher plants. The Arabidopsis protein sequence has a chloroplast transit peptide.
2. (S)-2-acetolactate + NADPH + H+ => (2R)-2,3-dihydroxy-3-methylbutanoate + NADP+ (EC 1.1.1.86)
   enzyme: ketol-acid reductoisomerase (NADP(+)), encoded by AT3G58610
3. (2R)-2,3-dihydroxy-3-methylbutanoate => 3-methyl-2-oxobutanoate + H2O (EC 4.2.1.9)
   enzyme: dihydroxyacid dehydrogenase, encoded by AT3G23940
4. L-glutamate + 3-methyl-2-oxobutanoate <=> L-valine + 2-oxoglutarate (EC 2.6.1.42)
   enzyme: branched-chain amino acid aminotransferase, encoded by Atbcat-1 (AT1G10060); located in mitochondrion; evidence: PMID 15821880, 12068099. Note: Atbcat-1 (AT1G10060) encodes a mitochondrial branched-chain amino acid aminotransferase. It can complement the yeast leu/iso-leu/val auxotrophy mutant. The location of the enzyme in mitochondria suggested its role in branched-chain amino acid degradation[PMID 12068099]. In-vitro assay of purified recombinant Atbcat-1 indicated the enzyme is capable degrade all three branched-chain amino acids. It has highest substrate affinity towards isoleucine, followed by leucine then valine[PMID 15821880].
   enzyme: branched-chain-amino-acid transaminase, encoded by Atbact-5 (AT5G65780); located in chloroplast; evidence: PMID 12068099. Note: Atbcat-2 (AT1G10070), Atbcat-3 (AT3G49680) and Atbcat-5 (AT5G65780) each encodes a chloroplast branched-chain amino acid aminotransferase. They can complement the yeast leu/iso-leu/val auxotrophy mutant. The location of the enzymes in chloroplast suggested their roles in branched-chain amino acid biosynthesis.
   enzyme: branched-chain amino acid aminotransferase, encoded by Atbcat-2 (AT1G10070); located in chloroplast; evidence: PMID 12068099. Note: Atbcat-2 (AT1G10070), Atbcat-3 (AT3G49680) and Atbcat-5 (AT5G65780) each encodes a chloroplast branched-chain amino acid aminotransferase. They can complement the yeast leu/iso-leu/val auxotrophy mutant. The location of the enzymes in chloroplast suggested their roles in branched-chain amino acid biosynthesis.
   enzyme: branched-chain amino acid aminotransferase, encoded by Atbcat-3 (AT3G49680); located in chloroplast; evidence: PMID 18162591, 12068099. Note: Atbcat-2 (AT1G10070), Atbcat-3 (AT3G49680) and Atbcat-5 (AT5G65780) each encodes a chloroplast branched-chain amino acid aminotransferase. They can complement the yeast leu/iso-leu/val auxotrophy mutant. The location of the enzymes in chloroplast suggested their roles in branched-chain amino acid biosynthesis.
5. acetyl-CoA + 3-methyl-2-oxobutanoate + H2O => (2S)-2-isopropylmalate + coenzyme A + H+ (EC 2.3.3.13)
   enzyme: 2-isopropylmalate synthase, encoded by MAM3 (AT5G23020); located in chloroplast; evidence: PMID 17369439, 0012432038. Note: 2-isopropylmalate synthase is the first committed enzyme in leucine biosynthesis. It is the branch point of leucine biosynthesis and the other two branched chain amino acid biosynthesis. The enzyme is feedback inhibited by the end product leucine. The Arabidopsis genome contains four highly homologous genes coding for 2-isopropylmalate synthase. Two of them, IMS2 (AT5G23020) and IMS3 (AT5G23010) have been shown to functionally complement an E. coli mutant strain of 2-isopropylmalate synthase. IMS1 (AT1G74040), IMS2 and IMS3 have overlapping yet distinct expression patterns. IMS1 is expressed at low levels in roots, leaves, stems and flowers. IMS2 is expressed at high levels in roots, leaves and stems, but low levels in flowers. IMS3 is also expressed at high levels in roots, leaves and stems but is absent in flowers. The enzymes have not been purified or biochemically characterized.
   enzyme: 2-isopropylmalate synthase, encoded by IPMS1 (AT1G18500.1), IPMS2 (AT1G74040.1); inhibited by L-leucine
   enzyme: AT5G23010.2, encoded by MAM1 (AT5G23010.1)
6. (2S)-2-isopropylmalate <=> 2-isopropylmaleate + H2O (EC 4.2.1.33)
   enzyme: isopropylmalate isomerase, encoded by AT4G13430. Note: Isopropylmalate isomerase is supposed to be composed of one large and one small subunit. The large subunit is encoded by a single gene in the Arabidopsis genome (At4G13430, IPMI LSU1, AtLeuC1), whereas the small subunit is encoded by three genes (AT2G43090, IPMI SSU1; AT2G43100, IPMI SSU2; At3G58990, IPMI SSU3). The large subunit was shown, by mutant analysis, to be involved in both the methionine chain elongation pathway and the leucine biosynthesis pathway, whereas the small subunits appeared to be specific for each pathway [PMID 19597944]. IPMI SSU1 is most likely to be involved in leucine biosynthesis, since a knock-out mutant of the gene was lethal [PMID 19597944]. The knock-out mutant of IPMI SSU2, showed a shift towards short-chain glucosinolates, indicating of its role in glucosinolate biosynthesis [PMID 19597944]. The IPMI SSU3 mutant had a very weak phenotype [PMID 19597944]. Profiling of glucosinolates in leaves and seeds did not reveal any substantial changes in comparison to the wild type. The enzyme activity has not been characterized in an enzyme assay, and there is currently no enzyme property data.
7. 2-isopropylmaleate + H2O <=> (2R,3S)-3-isopropylmalate (EC 4.2.1.33)
   enzyme: isopropylmalate isomerase, encoded by AT4G13430. Note: Isopropylmalate isomerase is supposed to be composed of one large and one small subunit. The large subunit is encoded by a single gene in the Arabidopsis genome (At4G13430, IPMI LSU1, AtLeuC1), whereas the small subunit is encoded by three genes (AT2G43090, IPMI SSU1; AT2G43100, IPMI SSU2; At3G58990, IPMI SSU3). The large subunit was shown, by mutant analysis, to be involved in both the methionine chain elongation pathway and the leucine biosynthesis pathway, whereas the small subunits appeared to be specific for each pathway [PMID 19597944]. IPMI SSU1 is most likely to be involved in leucine biosynthesis, since a knock-out mutant of the gene was lethal [PMID 19597944]. The knock-out mutant of IPMI SSU2, showed a shift towards short-chain glucosinolates, indicating of its role in glucosinolate biosynthesis [PMID 19597944]. The IPMI SSU3 mutant had a very weak phenotype [PMID 19597944]. Profiling of glucosinolates in leaves and seeds did not reveal any substantial changes in comparison to the wild type. The enzyme activity has not been characterized in an enzyme assay, and there is currently no enzyme property data.
8. (2R,3S)-3-isopropylmalate + NAD+ => (2S)-2-isopropyl-3-oxosuccinate + NADH + H+ (EC 1.1.1.85)
   enzyme: 3-isopropylmalate dehydrogenase, encoded by AtIMD1 (AT5G14200), AtIMD3 (AT1G31180), AtIMD2 (AT1G80560); evidence: PMID 15849421. Note: The Arabidopsis genome has three isopropylmalate dehydrogenase genes. All three were shown to functionally complement a yeast leu2 mutant, suggesting they are functional isopropylmalate dehydrogenase genes. All three protein sequences have a plastid target signal. The three genes have overlapping yet distinct expression patterns. AtIMD1 (AT5G14200) is highly expressed in roots and cauline leaves, AtIMD2 (At1G80560) is modestly expressed in roots, cauline leaves and flowers, whereas AtIMD3 (At1G31180) is highly expressed in flowers.
9. H+ + (2S)-2-isopropyl-3-oxosuccinate => 4-methyl-2-oxopentanoate + CO2 (spontaneous)
10. L-glutamate + 4-methyl-2-oxopentanoate <=> L-leucine + 2-oxoglutarate (EC 2.6.1.6, 2.6.1.42)
   enzyme: methionine-oxo-acid transaminase, encoded by AT3G19710; evidence: PMID 17056707. Note: In vitro assay of the recombinant protein indicated the highest enzyme activities are towards methione and 2-oxo-4-methylthiobutyrate. The enzyem also has considerable activities towards homomethione and 2-oxo-5-methylthiopentanoate. Enzyme assay and mutant phenotype results strongly implicate the enzyme is involved in the transamination reactions of methionine chain elongation, which ultimately leads to glucosinolate biosynthesis. The knock-out mutant plants contained about 50% of methionine-derived glucosinolates. It indicates there must be a second transaminase in the chain elongation pathway in Arabidopsis.
   enzyme: branched-chain amino acid aminotransferase, encoded by Atbcat-1 (AT1G10060); inhibited by 2-oxoglutarate; located in mitochondrion; evidence: PMID 15821880, 12068099. Note: Atbcat-1 (AT1G10060) encodes a mitochondrial branched-chain amino acid aminotransferase. It can complement the yeast leu/iso-leu/val auxotrophy mutant. The location of the enzyme in mitochondria suggested its role in branched-chain amino acid degradation[PMID 12068099]. In-vitro assay of purified recombinant Atbcat-1 indicated the enzyme is capable degrade all three branched-chain amino acids. It has highest substrate affinity towards isoleucine, followed by leucine then valine[PMID 15821880].
   enzyme: leucine transaminase, encoded by AT1G50090, AT1G50110, AT5G27410, AT3G05190
   enzyme: branched-chain-amino-acid transaminase, encoded by Atbact-5 (AT5G65780); located in chloroplast; evidence: PMID 12068099. Note: Atbcat-2 (AT1G10070), Atbcat-3 (AT3G49680) and Atbcat-5 (AT5G65780) each encodes a chloroplast branched-chain amino acid aminotransferase. They can complement the yeast leu/iso-leu/val auxotrophy mutant. The location of the enzymes in chloroplast suggested their roles in branched-chain amino acid biosynthesis.
   enzyme: L-leucine:2-oxoglutarate aminotransferase, encoded by TAA1 (AT1G70560); evidence: PMID 18394996, 18394997. Note: The TAA1 protein is involved in the formation of indole-3-pyruvate, a precursor to indole-3-acetate (IAA), a biologically important auxin that acts as a phytohormone in many plant species [PMID 18394996, 18394997, 15749753]. In vitro assays reveal that this pyridoxal 5'-phosphate (PLP)-dependent aminotransferase can act on a number of different L-amino acids, including L-phenylalaine, L-tyrosine, L-leucine, L-alanine, L-methionine, and L-glutamine using either pyruvate or 2-oxoglutarate as a cosubstrate [PMID 18394996]. However, enzymatic assays, in silico docking experiments, and mutant phenotypic analyses all suggest that L-tryptophan is the in vivo substrate for this enzyme [PMID 18394996, 18394997]. TAA1 has a Km of 0.29 mM and a Vmax of 12.9 μM/min when tested with L-tryptophan and pyruvate [PMID 18394996]. It is unclear whether pyruvate or 2-oxoglutarate is the more biologically relevant cosubstrate for this enzyme. The gene encoding this protein was identified in screens for shade avoidance mutants [PMID 18394996] and mutants with a weak ethylene insensitivity [PMID 18394997] suggesting that the auxin synthesized through a TAA1-mediated pathway is particularly important for the responses to specific environmental and hormonal stimuli. In addition, normal developmental processes, such as embryogenesis, that require proper auxin levels, are disrupted when TAA1 and one or more of its closely related family members (i.e. TAR1 and TAR2) are knocked-out in Arabidopsis plants [PMID 18394997]. This enzyme activity appears to be widely distributed in the plant kingdom, based on the ability of enzymatic extracts from 30 different species distributed among 16 families, to catalyze the formation of IPA in a transaminase reaction. Three species of algae also have this activity.
   enzyme: branched-chain amino acid aminotransferase, encoded by Atbcat-2 (AT1G10070); located in chloroplast; evidence: PMID 12068099. Note: Atbcat-2 (AT1G10070), Atbcat-3 (AT3G49680) and Atbcat-5 (AT5G65780) each encodes a chloroplast branched-chain amino acid aminotransferase. They can complement the yeast leu/iso-leu/val auxotrophy mutant. The location of the enzymes in chloroplast suggested their roles in branched-chain amino acid biosynthesis.
   enzyme: branched-chain amino acid aminotransferase, encoded by Atbcat-3 (AT3G49680); located in chloroplast; evidence: PMID 18162591, 12068099. Note: Atbcat-2 (AT1G10070), Atbcat-3 (AT3G49680) and Atbcat-5 (AT5G65780) each encodes a chloroplast branched-chain amino acid aminotransferase. They can complement the yeast leu/iso-leu/val auxotrophy mutant. The location of the enzymes in chloroplast suggested their roles in branched-chain amino acid biosynthesis.
11. L-threonine => (Z)-2-aminobutenoate + H2O
   no enzyme is linked to this step in the database
12. (Z)-2-aminobutenoate => 2-iminobutanoate (spontaneous)
13. 2-iminobutanoate + H2O => 2-oxobutanoate + ammonium (EC 3.5.99.10; spontaneous)
   follows step 11
14. H+ + pyruvate + 2-oxobutanoate => (S)-2-aceto-2-hydroxybutanoate + CO2 (EC 2.2.1.6)
   enzyme: acetolactate synthase, encoded by AT3G48560; evidence: PMID 7767237, 16594052. Note: Acetolactate synthase is the first common enzyme in the biosynthetic pathways of branched-chain amino acids leucine, isoleucine and valine. It is feedback inhibited by the end products leucine, isoleucine and valine. The enzyme is also the target of three classes of herbicides. Point mutations of the enzyme have been isolated and the plants were shown to be herbicide resistant. The sequence of the enzyme is highly conserved in bacteria, yeast and higher plants. The Arabidopsis protein sequence has a chloroplast transit peptide.
   follows step 11
15. H+ + (S)-2-aceto-2-hydroxybutanoate + NADPH => (R)-2,3-dihydroxy-3-methylpentanoate + NADP+ (EC 1.1.1.86)
   no enzyme is linked to this step in the database
16. (R)-2,3-dihydroxy-3-methylpentanoate => (3S)-3-methyl-2-oxopentanoate + H2O (EC 4.2.1.9)
   enzyme: dihydroxyacid dehydratase, encoded by AT3G23940
17. L-glutamate + (3S)-3-methyl-2-oxopentanoate <=> L-isoleucine + 2-oxoglutarate (EC 2.6.1.42)
   enzyme: branched-chain amino acid aminotransferase, encoded by Atbcat-1 (AT1G10060); located in mitochondrion; evidence: PMID 15821880, 12068099. Note: Atbcat-1 (AT1G10060) encodes a mitochondrial branched-chain amino acid aminotransferase. It can complement the yeast leu/iso-leu/val auxotrophy mutant. The location of the enzyme in mitochondria suggested its role in branched-chain amino acid degradation[PMID 12068099]. In-vitro assay of purified recombinant Atbcat-1 indicated the enzyme is capable degrade all three branched-chain amino acids. It has highest substrate affinity towards isoleucine, followed by leucine then valine[PMID 15821880].
   enzyme: branched-chain-amino-acid transaminase, encoded by Atbact-5 (AT5G65780); located in chloroplast; evidence: PMID 12068099. Note: Atbcat-2 (AT1G10070), Atbcat-3 (AT3G49680) and Atbcat-5 (AT5G65780) each encodes a chloroplast branched-chain amino acid aminotransferase. They can complement the yeast leu/iso-leu/val auxotrophy mutant. The location of the enzymes in chloroplast suggested their roles in branched-chain amino acid biosynthesis.
   enzyme: branched-chain amino acid aminotransferase, encoded by Atbcat-2 (AT1G10070); located in chloroplast; evidence: PMID 12068099. Note: Atbcat-2 (AT1G10070), Atbcat-3 (AT3G49680) and Atbcat-5 (AT5G65780) each encodes a chloroplast branched-chain amino acid aminotransferase. They can complement the yeast leu/iso-leu/val auxotrophy mutant. The location of the enzymes in chloroplast suggested their roles in branched-chain amino acid biosynthesis.
   enzyme: branched-chain amino acid aminotransferase, encoded by Atbcat-3 (AT3G49680); located in chloroplast; evidence: PMID 18162591, 12068099. Note: Atbcat-2 (AT1G10070), Atbcat-3 (AT3G49680) and Atbcat-5 (AT5G65780) each encodes a chloroplast branched-chain amino acid aminotransferase. They can complement the yeast leu/iso-leu/val auxotrophy mutant. The location of the enzymes in chloroplast suggested their roles in branched-chain amino acid biosynthesis.

Genes (29): CSR1, AT3G58610, AT3G23940, BCAT-1, ATBCAT-5, BCAT-2, BCAT3, IMS2, MAML-4, IMS1, MAM1, IIL1, IMD1, IMD3, IMD2, BCAT4, BCAT7, TAA1, AT1G50110, AT5G27410, AT3G05190, AT1G68490, AT1G80555, IPMI2, IPMI1, AT2G43090, AT2G31810, VAT1, OMR1

Pathway name: superpathway of branched chain amino acid biosynthesis

Identifier: BRANCHED-CHAIN-AA-SYN-PWY
Pathway class: Proteinogenic Amino Acid Biosynthesis; Metabolic Clusters
Sub-pathways: L-isoleucine biosynthesis I (from threonine); L-valine biosynthesis; L-leucine biosynthesis
Linked pathways: L-threonine -> L-threonine biosynthesis
